MNXR119595: linear primary-alkylsulfatase

Reaction: dodecan-1-ol + H(+) + sulfate = dodecyl sulfate + H2O
Mass and charge balanced.
EC numbers: 3.1.6.21 (linear primary-alkylsulfatase)

The same reaction in each source database:
- MetaCyc RXN-15761: dodecyl sulfate + H2O => dodecan-1-ol + sulfate + H+
- ModelSEED rxn47023: H2O + dodecyl sulfate = Sulfate + H+ + 1-Dodecanol
